Pindolol
Mustela, Comparative Toxicogenomics Database, MeSH D010869

Interactions in context:
- Pindolol inhibits the reaction [cyanopindolol binds to ADRB1 protein] (PMID 11815381)
